Reaction: sn-Glycerol 3-phosphate + Acyl-CoA <-> Coenzyme A + 1-Acyl-sn-glycerol 3-phosphate (SABIO-RK)